Pathway figure: Biosynthetic pathway of styrylpyrones, phenazines, and indigoidine
Paper: Natural pigments derived from plants and microorganisms: classification, biosynthesis, and applications. Qian Tang, et al. Plant Biotechnol J. 2025 Feb;23(2). PMC11772333, F11
Automatic matches of the figure's words to Homo sapiens gene names (unchecked): PAM, LRIT1, SHCBP1, PAEP, PREP, PTPN22, FLVCR1

Caption: Biosynthetic pathway of styrylpyrones, phenazines, and indigoidine. The rendered light spots show the colours of different substances. The hollow arrow suggests multiple reactions in the step. The biosynthetic pathways of styrylpyrones, phenazines, and indigoidine are shown in blue, orange, and green, respectively. The core intermediates are highlighted with black boxes. Phz enzymes are derived from Pseudomonas. PAL, phenylalanine ammonia‐lyase; C4H, cinnamate 4‐hydroxylase; C3H, coumarate 3‐hydroxylase; PKS, polyketide synthetase; NRPS, nonribosomal peptide synthetase; PEP, phosphoenolpyruvate; ADIC, 2‐amino‐2‐desoxyisochorismic acid; DHHA, trans‐2,3‐dihydro‐3‐hydroxyanthranilic acid; AOCHC, 6‐amino‐5‐oxocyclohex‐2‐ene‐1‐carboxylic acid; HHPDC, hexahydrophenazine‐1,6‐dicarboxylic acid; THPCA, tetrahydrophenazine‐1,6‐carboxylic acid; DHPCA, 5,10‐dihydrophenazine‐1‐carboxylic acid; PCA, phenazine‐1‐carboxylic acid (Cátia et al., 2024; Lee and Yun, 2011; Pang et al., 2020)
